Pathway figure: Immunopathophysiology of Juvenile Spondyloarthritis (jSpA): The “Out of the Box” View on Epigenetics, Neuroendocrine Pathways and Role of the Macrophage Migration Inhibitory Factor (MIF)
Paper: Immunopathophysiology of Juvenile Spondyloarthritis (jSpA): The “Out of the Box” View on Epigenetics, Neuroendocrine Pathways and Role of the Macrophage Migration Inhibitory Factor (MIF). Miroslav Harjacek. Front Med (Lausanne). 2021;8:700982. PMC8526544, F3

Caption: In general, MIF is an proximal mediator of host defense that up-regulates the expression of pattern recognition receptors (eg TLR-4) and perpetuates inflammatory responses by inhibiting activation-induced apoptosis in monocytes and macrophages. As mentioned above in chronic spondyloarthritis the inhibitory effect of glucocorticoids on cytokine mRNA translation may be counter-regulated by MIF. Furthermore, dysbiosis could trigger TLR-4 ligands to induce ileal production of MIF, especially in CD163+ macrophages, DCs and Paneth cells, which consequently activates CD14+ monocytes to produce TNF-α/IL-23 and primes adaptive and innate (Type 3) immune cells to produce IL-17A (Red box 1). Chemokine CXCL4 (MIF co-receptor) promotes IL-17 production in human CD4+ T cells by acting both directly on CD3/CD28-activated human (naive) CD4+ T cells or indirectly via myeloid antigen presenting cells (mDCs). On the other hand, IL-7 is a cytokine that, better than IL-23, stimulates IL-17 production in both innate and adaptive immunity, and suppress the function of regulatory T cells (Treg). High levels of IL-7 have been confirmed both in the intestinal tissue and in the inflamed synovium of patients with AS. The tissue-resident γδ T cells, ILC3s, circulating and/or gut-derived α4β7 γδ T cells, TH17 cells, or mucosal associated invariant T (MAIT) cells all are known to promote IL-17-driven joint/entheseal inflammation. MIF, along with TNF-α and other pro-inflammatory cytokines, also induces synovitis and enthesitis with bone erosions. Joint hypoxia induces hypoxia inducible factor (HIF) expression that augments inflammation-promoting Th17 cell development through recruitment to the IL-17 promoter. In parallel, HIF-1, by binding to Foxp3, restricts regulatory T cell (Treg) development. Through positive feedback loop HIF-1 induces MIF, which in turn causes HIF-1 expression via the MIF receptor (CD74). In contrast to early phases of SpA, axial inflammation is not dependent on IL-23, but rather on IL-17A and most likely MIF. MIF is inducing mineralization of primary osteoblasts in a dose-dependent manner, upregulates genes involved in osteogenesis and triggers stabilization of a known mediators of osteoblastic activity, namely β-catenin and wingless protein ligand (Wnt). (Red box 2). Beside MIF, upregulated PGE2, IL-1β, TNF-α, IL-17A, IL-22, IL-26 and IL-23, BMP-2, calcium-sensing receptor CaSR-PLCγ-signaling and downregulated sclerostin, ankylosis progressive homolog (ANKH) and Dikkopf-1 (DKK-1) protein are important pathways involved in bone remodeling and tissue repair. Finally, activation of both the canonical Wnt/β-catenin and noncanonical Wnt/PKCδ pathways is required for inflammation-induced new bone formation (NBF) in SpA. Taken all together, it still unknow what is/are the most important factors in NBF, even TREGS were recently proposed to paradoxically, via IL-10, promote NBF through suppressing Th17 production [adapted modified from (, , , , –)]. Red line/box- MIF pathway; green line -IL-17A production; orange line- iTREG suppression and signaling; dotted blue line-IL-7 signaling; blue line-cellular stimulation by other cytokines.
